Pathway figure: The metabolic pathway networks of potential biomarkers in response to cervicitis, The word in green means enzyme according to KEGG (http://www.genome.jp/kegg/)
Paper: Comparative Metabolomics Analysis of Cervicitis in Human Patients and a Phenol Mucilage-Induced Rat Model Using Liquid Chromatography Tandem Mass Spectrometry. Xiaoyong Zhang, et al. Front Pharmacol. 2018;9:282. PMC5893906, F9
